RHEA:32583: monocyclic monoterpene ketone monooxygenase

Enzyme classification: EC 1.14.13.105, monocyclic monoterpene ketone monooxygenase
Equation: dihydrocarvone + NADPH + O2 + H(+) = 6-isopropenyl-3-methyloxepan-2-one + NADP(+) + H2O
Participants:
- dihydrocarvone: CHEBI:23733; formula C10H16O, charge 0; SMILES C=C(C)C1CCC(C)C(=O)C1
- NADPH [NADPH(4−)]: CHEBI:57783; formula C21H26N7O17P3, charge -4; SMILES NC(=O)C1=CN([C@@H]2O[C@H](COP(=O)([O-])OP(=O)([O-])OC[C@H]3O[C@@H](n4cnc5c(N)ncnc54)[C@H](OP(=O)([O-])[O-])[C@@H]3O)[C@@H](O)[C@H]2O)C=CC1
- O2 [dioxygen]: CHEBI:15379; formula O2, charge 0; SMILES O=O
- H(+) [hydron]: CHEBI:15378; formula H, charge 1; SMILES [H+]
- 6-isopropenyl-3-methyloxepan-2-one: CHEBI:64229; formula C10H16O2, charge 0; SMILES C=C(C)C1CCC(C)C(=O)OC1
- NADP(+) [NADP(3−)]: CHEBI:58349; formula C21H25N7O17P3, charge -3; SMILES NC(=O)c1ccc[n+]([C@@H]2O[C@H](COP(=O)([O-])OP(=O)([O-])OC[C@H]3O[C@@H](n4cnc5c(N)ncnc54)[C@H](OP(=O)([O-])[O-])[C@@H]3O)[C@@H](O)[C@H]2O)c1
- H2O [water]: CHEBI:15377; formula H2O, charge 0; SMILES O
Reaction SMILES (left to right): C=C(C)C1CCC(C)C(=O)C1.NC(=O)C1=CN([C@@H]2O[C@H](COP(=O)([O-])OP(=O)([O-])OC[C@H]3O[C@@H](N4C=NC5=C4N=CN=C5N)[C@H](OP(=O)([O-])[O-])[C@@H]3O)[C@@H](O)[C@H]2O)C=CC1.O=O.[H+]>>C=C(C)C1CCC(C)C(=O)OC1.NC(=O)C1=CC=C[N+]([C@@H]2O[C@H](COP(=O)([O-])OP(=O)([O-])OC[C@H]3O[C@@H](N4C=NC5=C4N=CN=C5N)[C@H](OP(=O)([O-])[O-])[C@@H]3O)[C@@H](O)[C@H]2O)=C1.[H]O[H]
Status: approved, chemically balanced.
Cross-references: MetaCyc RXN-9395
General form of 2 reaction(s):
- (1R,4R)-dihydrocarvone + NADPH + O2 + H(+) = (3R,6R)-6-isopropenyl-3-methyloxepan-2-one + NADP(+) + H2O (RHEA:32587)
- (1S,4R)-isodihydrocarvone + NADPH + O2 + H(+) = (3S,6R)-6-isopropenyl-3-methyloxepan-2-one + NADP(+) + H2O (RHEA:52828)

Literature: PMID:10832640, PMID:10769172, PMID:10224006
